ACSL5
Organism: Homo sapiens
Identifier: Q9ULC5
Protein name: Long-chain-fatty-acid--CoA ligase 5

Regulation collected from pathway and interaction resources:
1. Signalling regulators without a cited paper, each activates ACSL5: PPARA, PPARG, RXRA, RXRB, RXRG [Wang]
2. FOXO1 (Forkhead box protein O1) represses transcription of ACSL5 [TFactS; PMID 16492665]
3. FOXP3 (Forkhead box protein P3) regulates transcription of ACSL5 [HTRIdb; PMID 20554955]
4. Transcription factors without a cited paper, each regulates transcription of ACSL5: PPARG [ARACNe-GTEx, KEGG, ReMap, DoRothEA confidence B]

Intercellular roles and location: intracellular, plasma membrane, transmembrane, transmembrane predicted